Non-canonical polycomb repressive complex 1.2, RING1-RYBP variant
Organism: Homo sapiens
Complex Portal accession: CPX-2630
Also called: Non-canonical PRC1 complex; ncPRC1.2 complex

E3 ubiquitin-protein ligase that acts as a transcriptional repressor by mediating the monoubiquitination of Lys-119 of histone H2A, compacting chromatin, stalling RNA polymerase II and transcriptionally silencing genes critical for development.

Properties: The RING1 and PCGF component associate through extensive contacts between partially hydrophilic surfaces of their RING fingers, forming a heterodimeric RING ubiquitin ligase.

Gene Ontology: histone ubiquitin ligase activity (H2A-K119 specific) (GO:0140862); chromatin (GO:0000785); heterochromatin formation (GO:0031507); PRC1 complex (GO:0035102); negative regulation of DNA-templated transcription (GO:0045892)

Components:
- PCGF2 (Polycomb group RING finger protein 2, UniProt P35227)
- RING1 (E3 ubiquitin-protein ligase RING1, UniProt Q06587)
- RYBP (RING1 and YY1-binding protein, UniProt Q8N488)

EC: 2.3.2.27
Evidence: biological system reconstruction evidence based on inference from background scientific knowledge used in manual assertion (ECO:0005547)
References: PMID 22325352, PMID 33202645